Bacteriochlorophyll biosynthesis (light-independent) in Roseiflexus castenholzii (strain DSM 13941 / HLO8)

Class: Porphyrin-containing compound metabolism

Member: Light-independent protochlorophyllide reductase subunit B, gene bchB (Rcas_1537), UniProt A7NJG0, EC 1.3.7.7
  chlorophyllide a + oxidized 2[4Fe-4S]-[ferredoxin] + 2 ADP + 2 phosphate = protochlorophyllide a + reduced 2[4Fe-4S]-[ferredoxin] + 2 ATP + 2 H2O [RHEA:28202]
  Cofactors: [4Fe-4S] cluster
  Function: Component of the dark-operative protochlorophyllide reductase (DPOR) that uses Mg-ATP and reduced ferredoxin to reduce ring D of protochlorophyllide (Pchlide) to form chlorophyllide a (Chlide). This reaction is light-independent. The NB-protein (BchN-BchB) is the catalytic component of the complex.
  Evidence for the pathway: by sequence model
Member: Light-independent protochlorophyllide reductase iron-sulfur ATP-binding protein, gene bchL (Rcas_1538), UniProt A7NJG1, EC 1.3.7.7
  chlorophyllide a + oxidized 2[4Fe-4S]-[ferredoxin] + 2 ADP + 2 phosphate = protochlorophyllide a + reduced 2[4Fe-4S]-[ferredoxin] + 2 ATP + 2 H2O [RHEA:28202]
  Cofactors: [4Fe-4S] cluster
  Evidence for the pathway: by sequence model
Member: Light-independent protochlorophyllide reductase subunit N, gene bchN (Rcas_1536), UniProt A7NJF9, EC 1.3.7.7
  chlorophyllide a + oxidized 2[4Fe-4S]-[ferredoxin] + 2 ADP + 2 phosphate = protochlorophyllide a + reduced 2[4Fe-4S]-[ferredoxin] + 2 ATP + 2 H2O [RHEA:28202]
  Cofactors: [4Fe-4S] cluster
  Function: Component of the dark-operative protochlorophyllide reductase (DPOR) that uses Mg-ATP and reduced ferredoxin to reduce ring D of protochlorophyllide (Pchlide) to form chlorophyllide a (Chlide). This reaction is light-independent. The NB-protein (BchN-BchB) is the catalytic component of the complex.
  Evidence for the pathway: by sequence model
